Isopentenyl diphosphate biosynthesis via DXP pathway in Burkholderia pseudomallei (strain 1106a)

Class: Isoprenoid biosynthesis

Sub-pathway: isopentenyl diphosphate from 1-deoxy-D-xylulose 5-phosphate
Step 1 of 6: 1-deoxy-D-xylulose 5-phosphate reductoisomerase, gene dxr (BURPS1106A_2487), UniProt A3NWM5, EC 1.1.1.267
  1-deoxy-D-xylulose 5-phosphate + NADPH + H(+) => 2-C-methyl-D-erythritol 4-phosphate + NADP(+) [RHEA:13717]
  Cofactors: Mg(2+), Mn(2+)
  Function: Catalyzes the NADPH-dependent rearrangement and reduction of 1-deoxy-D-xylulose-5-phosphate (DXP) to 2-C-methyl-D-erythritol 4-phosphate (MEP).
  Evidence for the pathway: by sequence model
Step 2 of 6: 2-C-methyl-D-erythritol 4-phosphate cytidylyltransferase, gene ispD (BURPS1106A_2401), UniProt A3NWE0, EC 2.7.7.60
  2-C-methyl-D-erythritol 4-phosphate + CTP + H(+) = 4-CDP-2-C-methyl-D-erythritol + diphosphate [RHEA:13429]
  Function: Catalyzes the formation of 4-diphosphocytidyl-2-C-methyl-D-erythritol from CTP and 2-C-methyl-D-erythritol 4-phosphate (MEP).
  Evidence for the pathway: by sequence model
Step 3 of 6: 4-diphosphocytidyl-2-C-methyl-D-erythritol kinase, gene ispE (BURPS1106A_0587), UniProt A3NR98, EC 2.7.1.148
  4-CDP-2-C-methyl-D-erythritol + ATP = 4-CDP-2-C-methyl-D-erythritol 2-phosphate + ADP + H(+) [RHEA:18437]
  Evidence for the pathway: by sequence model
Step 4 of 6: 2-C-methyl-D-erythritol 2,4-cyclodiphosphate synthase, gene ispF (BURPS1106A_2400), UniProt A3NWD9, EC 4.6.1.12
  4-CDP-2-C-methyl-D-erythritol 2-phosphate = 2-C-methyl-D-erythritol 2,4-cyclic diphosphate + CMP [RHEA:23864]
  Cofactors: a divalent metal cation
  Evidence for the pathway: by sequence model
Step 5 of 6: 4-hydroxy-3-methylbut-2-en-1-yl diphosphate synthase (flavodoxin), gene ispG (BURPS1106A_2228), UniProt A3NVX1, EC 1.17.7.3
  (2E)-4-hydroxy-3-methylbut-2-enyl diphosphate + oxidized [flavodoxin] + H2O + 2 H(+) = 2-C-methyl-D-erythritol 2,4-cyclic diphosphate + reduced [flavodoxin] [RHEA:43604]
  Cofactors: [4Fe-4S] cluster
  Function: Converts 2C-methyl-D-erythritol 2,4-cyclodiphosphate (ME-2,4cPP) into 1-hydroxy-2-methyl-2-(E)-butenyl 4-diphosphate.
  Evidence for the pathway: by sequence model
